BioModels MODEL2409150001: NAD labelling dynamics

Publication: doi:10.1038/s42255-024-01174-w

Model constructed to resample stable isotope labelling experiments using 13C-Glucose

Compartments: compartment (size 1)

Species
- NMN: initial 0
- Nam: initial 0.03; fixed
- PRPP: initial 0.2; fixed
- ATP: initial 1
- NAD: initial 0.2
- Glucose: initial 2; fixed
- ATP_L: initial 0
- Glucose_L: initial 0; fixed
- Nam_L: initial 0; fixed
- PRPP_L: initial 0; fixed
- NMN_L: initial 0
- NAD_L10C: initial 0
- NAD_L5C: initial 0
- NAD_bound: initial 0
- NAD_L10C_bound: initial 0
- NAD_L5C_bound: initial 0

Reactions
1. NamPT: Nam + PRPP => NMN
   modifier: Nam_L (lowers the rate)
   rate = compartment * Bi_with_substrate_competition(Nam, PRPP, Kma, Kmb, Nam_L, Ki, NamPT_vmax)
   with Kma = 5e-06, Kmb = 0.0006, Ki = 5e-06
2. NMNAT: NMN + ATP => NAD
   modifier: NMN_L (lowers the rate)
   rate = compartment * Bi_with_substrate_competition(NMN, ATP, Kma, Kmb, NMN_L, Ki, NMNAT_vmax)
   with Kma = 0.0223, Kmb = 0.0585, Ki = 0.0223
3. NAD consumption: NAD => Nam + PRPP + ATP
   modifiers: NAD_L10C (lowers the rate), NAD_L5C (lowers the rate), Nam_L (lowers the rate)
   rate = compartment * NAD_consumption_0(NAD_consumption_vmax, scaling, kcat, NAD, Ka, Nam, Km_p, NAD_L10C, Kb, NAD_L5C, Kc, Nam_L, Kp2)
   with scaling = 1, kcat = 1, Ka = 0.029, Km_p = 0.06, Kb = 0.029, Kc = 0.029, Kp2 = 0.06
4. ATP synthesis: Glucose => ATP
   rate = compartment * ATP_synthesis_rate * Glucose
5. ATP degradation: ATP => (nothing)
   rate = compartment * ATP_synthesis_rate * ATP
6. ATP_L degradation: ATP_L => (nothing)
   rate = compartment * ATP_synthesis_rate * ATP_L
7. ATP_L synthesis: Glucose_L => ATP_L
   rate = compartment * ATP_synthesis_rate * Glucose_L
8. NAD_L10C consumption: NAD_L10C => Nam_L + PRPP_L + ATP_L
   modifiers: NAD_L5C (lowers the rate), NAD (lowers the rate), Nam (lowers the rate)
   rate = compartment * NAD_consumption_0(NAD_consumption_vmax, scaling, kcat, NAD_L10C, Ka, Nam_L, Km_p, NAD_L5C, Kb, NAD, Kc, Nam, Kp2)
   with scaling = 1, kcat = 1, Ka = 0.029, Km_p = 0.06, Kb = 0.029, Kc = 0.029, Kp2 = 0.06
9. NamPT_L: Nam_L + PRPP_L => NMN_L
   modifier: Nam (lowers the rate)
   rate = compartment * Bi_with_substrate_competition(Nam_L, PRPP_L, Kma, Kmb, Nam, Ki, NamPT_vmax)
   with Kma = 5e-06, Kmb = 0.0006, Ki = 5e-06
10. NMNAT_L10C: NMN_L + ATP_L => NAD_L10C
   modifier: NMN (lowers the rate)
   rate = compartment * Bi_with_substrate_competition(NMN_L, ATP_L, Kma, Kmb, NMN, Ki, NMNAT_vmax)
   with Kma = 0.0223, Kmb = 0.0585, Ki = 0.0223
11. NMNAT_L5C: NMN_L + ATP => NAD_L5C
   modifier: NMN (lowers the rate)
   rate = compartment * Bi_with_substrate_competition(NMN_L, ATP, Kma, Kmb, NMN, Ki, NMNAT_vmax)
   with Kma = 0.0223, Kmb = 0.0585, Ki = 0.0223
12. NAD_L5C consumption: NAD_L5C => Nam_L + PRPP_L + ATP
   modifiers: NAD (lowers the rate), NAD_L10C (lowers the rate), Nam (lowers the rate)
   rate = compartment * NAD_consumption_0(NAD_consumption_vmax, scaling, kcat, NAD_L5C, Ka, Nam_L, Km_p, NAD, Kb, NAD_L10C, Kc, Nam, Kp2)
   with scaling = 1, kcat = 1, Ka = 0.029, Km_p = 0.06, Kb = 0.029, Kc = 0.029, Kp2 = 0.06
13. NAD_binding: NAD <=> NAD_bound
   rate = compartment * (k1 * NAD - k2 * NAD_bound)
   with k1 = 100, k2 = 10
14. NAD_L10C_binding: NAD_L10C <=> NAD_L10C_bound
   rate = compartment * (k1 * NAD_L10C - k2 * NAD_L10C_bound)
   with k1 = 100, k2 = 10
15. NAD_L5C_binding: NAD_L5C <=> NAD_L5C_bound
   rate = compartment * (k1 * NAD_L5C - k2 * NAD_L5C_bound)
   with k1 = 100, k2 = 10

Rules and equations
- NADconsumption_after_event = ModelValue_16_0 * ModelValue_1_0
- Biosyntehsis_rate_calc = rateOf(NAD_L5C)
- Vmax_consumption_Vmax_biosynthesis = ModelValue_1_0 / ModelValue_3_0
- Consumption_fluxes = NAD_L5C_consumption + NAD_L10C_consumption + NAD_consumption
- Biosynthesis_fluxes = NamPT_L + NamPT
- NAD_labelled_sum = NAD_L10C + NAD_L5C
- NAD_labelled_summ_including_bound = NAD_labelled_sum + NAD_L5C_bound + NAD_L10C_bound
- NAD_summ_all_including_bound = NAD + NAD_bound + NAD_labelled_summ_including_bound
- Percent_unlabelled_all = (NAD_bound + NAD) / NAD_summ_all_including_bound * 100
- NAD_summ_all = NAD + NAD_labelled_sum
- Percent_unlabelled = NAD / NAD_summ_all * 100
- Percent_labelled = NAD_labelled_sum / NAD_summ_all * 100
- Percent_5C = NAD_L5C / NAD_summ_all * 100
- Percent_10C = NAD_L10C / NAD_summ_all * 100
- NAD_5C_NAD_10C = NAD_L5C / NAD_L10C
- Percent_labelled_all = NAD_labelled_summ_including_bound / NAD_summ_all_including_bound * 100

Functions
- rateOf(a) = notanumber
- Bi_with_substrate_competition(A, B, Kma, Kmb, I, Ki, Vmax) = Vmax * A * B / (Kma * (Kmb + B) * (1 + I / Ki) + A * Kmb + A * B)
- NAD_consumption_0(E_T, scaling, kcat, A, Ka, P, Km_p, B, Kb, C, Kc, P2, Kp2) = E_T * scaling * kcat * A / (1 + A / Ka + P / Km_p + B / Kb + C / Kc + P2 / Kp2)

Parameters
ATP_synthesis_rate (ATP synthesis rate) = 0.005; NAD_consumption_vmax (NAD consumption vmax) = 0.23; NMNAT_vmax (NMNAT vmax) = 0.05; NamPT_vmax (NamPT vmax) = 0.0055; halflife = 0; steady_state_test_NAD_conc (steady state test NAD conc) = 0; consumption_change_after_event (consumption change after event) = 1; Steady_state_NAD_pre_label_addition (Steady state NAD pre label addition) = 0; ATP_halflife (ATP halflife) = 0; Synthesis_Fluxes (Synthesis Fluxes) = 0; Biosynthesis_change_after_event (Biosynthesis change after event) = 1; Metabolite_5_0 (Initial for Glucose) = 2
ModelValue_26_0 (Initial for Biosynthesis change after event) = 1; ModelValue_1_0 (Initial for NAD consumption vmax) = 0.23; ModelValue_14_0 (Initial for NADconsumption after event) = 0.23; ModelValue_3_0 (Initial for NamPT vmax) = 0.0055; ModelValue_16_0 (Initial for consumption change after event) = 1

Initial assignments
- Metabolite_5_0 = Glucose
- ModelValue_26_0 = Biosynthesis_change_after_event
- ModelValue_1_0 = NAD_consumption_vmax
- ModelValue_14_0 = NADconsumption_after_event
- ModelValue_3_0 = NamPT_vmax
- ModelValue_16_0 = consumption_change_after_event

Events
- label added: when time > 10000, set Glucose_L = Metabolite_5_0, PRPP_L = 0.2, Glucose = 0, PRPP = 0, Nam = 0, Nam_L = 0.03, NAD_consumption_vmax = ModelValue_14_0, NamPT_vmax = ModelValue_3_0 * ModelValue_26_0
- halflife: when Percent_unlabelled_all - Percent_labelled_all < 0, set halflife = (time - 10000) / 60
- steady state pre label addition: when time > 9995, set steady_state_test_NAD_conc = NAD
- Steady state test pre label addition: when time > 9996 and abs(steady_state_test_NAD_conc - NAD) < 1e-05 and Steady_state_NAD_pre_label_addition = 0, set Steady_state_NAD_pre_label_addition = NAD
- ATP halflife: when ATP - ATP_L < 0, set ATP_halflife = (time - 10000) / 60